C1b-C2b:*-*:C1b+C1b-C1b+C2b; C1b-C2b:*-*:C1b+C2b-C2b+C2b
KEGG reaction class RC03321 (atom-type changes at the reaction centre, the different atoms and the matched atoms)

[Substrate-product pairs]
(4E,8E)-Sphinga-4,8-dienine ceramide / (4E,8E,10E)-Sphinga-4,8,10-trienine ceramide

[Reactions]
(4E,8E)-Sphinga-4,8-dienine ceramide + 2 Ferrocytochrome b5 + Oxygen + 2 H+ <=> (4E,8E,10E)-Sphinga-4,8,10-trienine ceramide + 2 Ferricytochrome b5 + 2 H2O (R11006)
